Pathway: 2-deoxy-D-ribose 1-phosphate degradation
Organism: Yersinia pestis bv. Antiqua (strain Angola)

Class: Carbohydrate degradation

Sub-pathway: D-glyceraldehyde 3-phosphate and acetaldehyde from 2-deoxy-alpha-D-ribose 1-phosphate
Step 1 of 2: Phosphopentomutase, gene deoB (YpAngola_A0829), UniProt A9R047, EC 5.4.2.7
  2-deoxy-alpha-D-ribose 1-phosphate = 2-deoxy-D-ribose 5-phosphate [RHEA:27658]
  alpha-D-ribose 1-phosphate = D-ribose 5-phosphate [RHEA:18793]
  Cofactors: Mn(2+)
  Location: Cytoplasm
  Function: Isomerase that catalyzes the conversion of deoxy-ribose 1-phosphate (dRib-1-P) and ribose 1-phosphate (Rib-1-P) to deoxy-ribose 5-phosphate (dRib-5-P) and ribose 5-phosphate (Rib-5-P), respectively.
  Evidence for the pathway: by sequence model
Step 2 of 2: Deoxyribose-phosphate aldolase, gene deoC (YpAngola_A1556), UniProt A9R4U4, EC 4.1.2.4
  2-deoxy-D-ribose 5-phosphate = D-glyceraldehyde 3-phosphate + acetaldehyde [RHEA:12821]
  Location: Cytoplasm
  Evidence for the pathway: by sequence model
